Hemk1 (MGI:MGI:1916786)
Organism: Mus musculus
Type: Gene Ontology causal activity model

Annotated activities:
- Hemk1 has no recorded biological process [no data found: GO_REF:0000015]
Other statements:
- Hemk1 (located in mitochondrion) [high throughput direct assay: PMID 18614015]